MetaCyc pathway class: Camphor Biosynthesis

ModelSEED biochemistry holds 6 reactions in this class.

Broader classes: Monoterpenoid Biosynthesis; Terpenoid Biosynthesis; Secondary Metabolite Biosynthesis

Pathways whose reactions all fall in this class (3):
- (+)-camphor biosynthesis (3 reactions)
- (-)-camphor biosynthesis (4 reactions)
- bornyl diphosphate biosynthesis (1 reactions)